Organism: Homo sapiens
Source: CollecTRI2
Regulator class: candidate transcription cofactor
Content: signed links from curated resources and from text mining of abstracts (ExTRI2); counts in brackets are statements of an increase or a decrease

Targets with no sign in the literature, given a positive sign by the database's default rules (1):
- PRMT5 (protein arginine methyltransferase 5): ExTRI2; PMID 33376131

Regulator: FAM47E (family with sequence similarity 47 member E)
